Type A glycolipid (cpd12835) in ModelSEED biochemistry

formula C59H102N3O32R, charge 0, mass 1365.0; SMILES *C(=O)N[C@@H](CO[C@@H]1O[C@H](CO)[C@@H](O[C@@H]2O[C@H](CO)[C@H](O)[C@H](O[C@@H]3O[C@H](CO)[C@@H](O)[C@H](O[C@@H]4O[C@H](CO)[C@H](O)[C@H](O[C@H]5O[C@H](CO)[C@H](O)[C@H](O)[C@H]5NC(C)=O)[C@H]4O[C@@H]4O[C@@H](C)[C@@H](O)[C@@H](O)[C@@H]4O)[C@H]3NC(C)=O)[C@H]2O)[C@H](O)[C@H]1O)[C@H](O)/C=C/CCCCCCCCCCCCC

Synonyms: GalNAc-alpha1->3(Fuc-alpha1->2)Gal-beta1->3GlcNAc-beta1->3Gal-beta1- >4Glc-beta1->1'Cer; GalNAc-alpha1->3(Fuc-alpha1->2)Gal-beta1->3GlcNAc-beta1->3Gal-beta1->4Glc-beta1->1'Cer; GalNAc-alpha1->3(Fuc-alpha1->2)Gal-beta1->3GlcNAc-beta1->3LacCer

KEGG C06132

Formed in:
- GDP-L-fucose + Ceramidepentasaccharide <=> GDP + Type A glycolipid (rxn06855)
- UDP-N-acetyl-D-galactosamine + Fuc-alpha1->2Gal-beta1->3GlcNAc-beta1->3Gal-beta1->4Glc-beta1-1'Cer <=> UDP + H+ + Type A glycolipid (rxn06857)